# fatty-acid peroxygenase
EC 1.11.2.4
Class: Oxidoreductases > Acting on a peroxide as acceptor > Peroxygenases
Systematic name: fatty acid:hydroperoxide oxidoreductase (RH-hydroxylating)
Also called: fatty acid hydroxylase (ambiguous); P450 peroxygenase; CYP152A1; P450BS; P450SPalpha

[Reaction]
* fatty acid + H2O2 = 3- or 2-hydroxy fatty acid + H2O

[Reactions in KEGG]
* Fatty acid + Hydrogen peroxide <=> alpha-Hydroxy fatty acid + H2O (R09740)
* Fatty acid + Hydrogen peroxide <=> 3-Hydroxy fatty acid + H2O (R09741)

[Substrates]
* fatty acid; H2O2

[Products]
* 3-hydroxy fatty acid; 2-hydroxy fatty acid; H2O

[Comment]
* A cytosolic heme-thiolate protein with sequence homology to P-450 monooxygenases. Unlike the latter, it needs neither NAD(P)H, dioxygen nor specific reductases for function. Enzymes of this type are produced by bacteria (e.g. Sphingomonas paucimobilis, Bacillus subtilis). Catalytic turnover rates are high compared with those of monooxygenation reactions as well as peroxide shunt reactions catalysed by the common P-450s. A model substrate is myristate, but other saturated and unsaturated fatty acids are also hydroxylated. Oxidizes the peroxidase substrate 3,3',5,5'-tetramethylbenzidine (TMB) and peroxygenates aromatic substrates in a fatty-acid-dependent reaction.

[Orthologs]
* fatty-acid peroxygenase (CYP152A, K15629)

[History]
* EC 1.11.2.4 created 2011

[References]
* Matsunaga I et al. Direct involvement of hydrogen peroxide in bacterial alpha-hydroxylation of fatty acid. FEBS Lett 386:252-4 (1996) PMID:8647293
* Matsunaga I et al. Further characterization of hydrogen peroxide-dependent fatty acid alpha-hydroxylase from Sphingomonas paucimobilis. J Biochem 124:105-10 (1998) PMID:9644252
* Matsunaga I et al. Characterization of the ybdT gene product of Bacillus subtilis: novel fatty acid  beta-hydroxylating cytochrome P450. Lipids 34:841-6 (1999) PMID:10529095
* Imai Y et al. Unique heme environment at the putative distal region of hydrogen peroxide-dependent fatty acid alpha-hydroxylase from Sphingomonas paucimobilis (peroxygenase P450(SPalpha). J Biochem 128:189-94 (2000) PMID:10920253
* Matsunaga I et al. Enzymatic reaction of hydrogen peroxide-dependent peroxygenase cytochrome P450s:  kinetic deuterium isotope effects and analyses by resonance Raman spectroscopy. Biochemistry 41:1886-92 (2002) PMID:11827534
* Lee DS et al. Substrate recognition and molecular mechanism of fatty acid hydroxylation by cytochrome P450 from Bacillus subtilis. Crystallographic, spectroscopic, and mutational studies. J Biol Chem 278:9761-7 (2003) PMID:12519760
* Matsunaga I and Shiro Y. Peroxide-utilizing biocatalysts: structural and functional diversity of heme-containing enzymes. Curr Opin Chem Biol 8:127-32 (2004) PMID:15062772
* Shoji O et al. Aromatic C-H bond hydroxylation by P450 peroxygenases: a facile colorimetric assay for monooxygenation activities of enzymes based on Russig's blue formation. J Biol Inorg Chem 15:1109-15 (2010) PMID:20490877
